Estradiol
Macaca mulatta, Comparative Toxicogenomics Database, MeSH D004958

Estradiol results in increased expression of mRNA:
- ARPC2, ARPC3, ARPC5, BAIAP2, CDC42, CFL1, GSN, PAK1, PFN1, PIP5K1B, RAC1, RHOA, ROCK2, WASF1, WASL (PMID 19687787)
- GAD1, GAD2, GCLC, GCLM, GLUD2, GLUL, GRIA2, GRIA4, GRIN2A, GRM1, PAG, SLC17A6, SLC1A2, SLC1A3 (PMID 22154832)
- CDH11, EPHA4, ITGA8, NCAM1, NLGN3, NRXN3, SCD2 (PMID 22411564)
- COL1A1, COL3A1 (PMID 15902152)
- CRHBP, UCN (PMID 20833230)

Estradiol results in decreased expression of mRNA:
- GRIA1, GRIK2, SLC1A4 (PMID 22154832)
- GABRA1, GABRA4 (PMID 19833106)
- LIMK2, MYLK (PMID 19687787)
- GNRH1 (PMID 9588692)

Estradiol results in increased expression of protein:
- CDC42, DLG4, RHOA (PMID 22342969)
- CRHR2 (PMID 20833230)

Interactions in context:
- [Estradiol co-treated with Progesterone] results in increased expression of ARPC2 mRNA (PMID 19687787)
- [Estradiol co-treated with Progesterone] results in increased expression of ARPC3 mRNA (PMID 19687787)
- [Estradiol co-treated with Progesterone] results in increased expression of ARPC5 mRNA (PMID 19687787)
- [Estradiol co-treated with Progesterone] results in increased expression of BAIAP2 mRNA (PMID 19687787)
- [Estradiol co-treated with Progesterone] results in increased expression of CDC42 mRNA (PMID 19687787)
- [Progesterone co-treated with Estradiol] results in increased expression of CDC42 protein (PMID 22342969)
- Progesterone inhibits the reaction [Estradiol results in increased expression of CDH11 mRNA] (PMID 22411564)
- [Estradiol co-treated with Progesterone] results in increased expression of CFL1 mRNA (PMID 19687787)
- [Estradiol co-treated with Progesterone] results in decreased expression of CRH protein (PMID 20833230)
- Progesterone inhibits the reaction [Estradiol results in increased expression of CRHBP mRNA] (PMID 20833230)
- [Estradiol co-treated with Progesterone] results in decreased expression of CRHR1 mRNA (PMID 20833230)
- [Estradiol co-treated with Progesterone] results in decreased expression of CRHR1 protein (PMID 20833230)
- [Estradiol co-treated with Progesterone] results in increased expression of CRHR2 mRNA (PMID 20833230)
- [Progesterone co-treated with Estradiol] results in increased expression of DLG4 protein (PMID 22342969)
- Progesterone inhibits the reaction [Estradiol results in increased expression of EPHA4 mRNA] (PMID 22411564)
- [Estradiol co-treated with Progesterone] results in increased expression of GABBR1 mRNA (PMID 19833106)
- [Estradiol co-treated with Progesterone] results in increased expression of GABBR2 mRNA (PMID 19833106)
- [Estradiol co-treated with Progesterone] affects the expression of GABRA1 mRNA (PMID 19833106)
- [Estradiol co-treated with Progesterone] affects the expression of GABRA4 mRNA (PMID 19833106)
- [Estradiol co-treated with Progesterone] results in increased expression of GABRA5 mRNA (PMID 19833106)
- [Estradiol co-treated with Progesterone] results in increased expression of GABRB1 mRNA (PMID 19833106)
- [Estradiol co-treated with Progesterone] results in decreased expression of GABRB3 mRNA (PMID 19833106)
- [Estradiol co-treated with Progesterone] results in decreased expression of GABRG2 mRNA (PMID 19833106)
- [Estradiol co-treated with Progesterone] results in decreased expression of GAD1 mRNA (PMID 19833106)
- [Estradiol co-treated with Progesterone] results in increased expression of GAD1 mRNA (PMID 22154832)
- [Estradiol co-treated with Progesterone] results in decreased expression of GAD2 mRNA (PMID 19833106)
- [Estradiol co-treated with Progesterone] results in increased expression of GAD2 mRNA (PMID 22154832)
- [Estradiol co-treated with Progesterone] results in increased expression of GCLC mRNA (PMID 22154832)
- [Estradiol co-treated with Progesterone] results in increased expression of GCLM mRNA (PMID 22154832)
- [Estradiol co-treated with Progesterone] results in increased expression of GLUD2 mRNA (PMID 22154832)
- Progesterone inhibits the reaction [Estradiol results in increased expression of GLUD2 mRNA] (PMID 22154832)
- [Estradiol co-treated with Progesterone] results in increased expression of GLUL mRNA (PMID 22154832)
- [Estradiol co-treated with Progesterone] results in increased expression of GRIA1 mRNA (PMID 22154832)
- [Estradiol co-treated with Progesterone] results in increased expression of GRIA2 mRNA (PMID 22154832)
- [Estradiol co-treated with Progesterone] results in increased expression of GRIA4 mRNA (PMID 22154832)
- [Estradiol co-treated with Progesterone] results in decreased expression of GRIK2 mRNA (PMID 22154832)
- [Estradiol co-treated with Progesterone] results in increased expression of GRIN2A mRNA (PMID 22154832)
- [Estradiol co-treated with Progesterone] results in increased expression of GRM1 mRNA (PMID 22154832)
- [Estradiol co-treated with Progesterone] results in increased expression of GSN mRNA (PMID 19687787)
- Progesterone inhibits the reaction [Estradiol results in increased expression of ITGA8 mRNA] (PMID 22411564)
- [Estradiol co-treated with Progesterone] results in decreased expression of LIMK2 mRNA (PMID 19687787)
- [Estradiol co-treated with Progesterone] results in decreased expression of MYLK mRNA (PMID 19687787)
- Progesterone inhibits the reaction [Estradiol results in increased expression of NCAM1 mRNA] (PMID 22411564)
- Progesterone inhibits the reaction [Estradiol results in increased expression of NLGN3 mRNA] (PMID 22411564)
- Progesterone inhibits the reaction [Estradiol results in increased expression of NRXN3 mRNA] (PMID 22411564)
- [Estradiol co-treated with Progesterone] results in increased expression of PAG mRNA (PMID 22154832)
- [Estradiol co-treated with Progesterone] results in increased expression of PAK1 mRNA (PMID 19687787)
- [Estradiol co-treated with Progesterone] results in increased expression of PFN1 mRNA (PMID 19687787)
- [Estradiol co-treated with Progesterone] results in increased expression of PIP5K1B mRNA (PMID 19687787)
- [Estradiol co-treated with Progesterone] affects the reaction [SLC6A4 promoter polymorphism affects the reaction [Citalopram results in increased expression of PRL protein]] (PMID 21843009)
- [Estradiol co-treated with Progesterone] results in increased expression of RAC1 mRNA (PMID 19687787)
- [Estradiol co-treated with Progesterone] results in increased expression of RHOA mRNA (PMID 19687787)
- [Progesterone co-treated with Estradiol] results in increased expression of RHOA protein (PMID 22342969)
- [Estradiol co-treated with Progesterone] results in increased expression of ROCK2 mRNA (PMID 19687787)
- Progesterone inhibits the reaction [Estradiol results in increased expression of SCD2 mRNA] (PMID 22411564)
- [Estradiol co-treated with Progesterone] results in increased expression of SLC17A6 mRNA (PMID 22154832)
- [Estradiol co-treated with Progesterone] results in increased expression of SLC1A2 mRNA (PMID 22154832)
- [Estradiol co-treated with Progesterone] results in increased expression of SLC1A3 mRNA (PMID 22154832)
- [Estradiol co-treated with Progesterone] results in decreased expression of SLC1A4 mRNA (PMID 22154832)
- [Estradiol co-treated with Progesterone] results in decreased expression of SLC23A1 mRNA (PMID 19833106)
- [Estradiol co-treated with Progesterone] results in increased expression of UCN protein (PMID 20833230)
- Progesterone inhibits the reaction [Estradiol results in increased expression of UCN mRNA] (PMID 20833230)
- UGT2B9*2 protein results in increased glucuronidation of Estradiol (PMID 15130782)
- [Estradiol co-treated with Progesterone] results in increased expression of WASF1 mRNA (PMID 19687787)
- [Estradiol co-treated with Progesterone] results in increased expression of WASL mRNA (PMID 19687787)
